A KEGG ortholog group

Reactions catalysed:
Paromomycin II <=> 5'''-epi-Lividomycin B (R11287)

Pathways:
Neomycin, kanamycin and gentamicin biosynthesis (map00524)
Biosynthesis of secondary metabolites (map01110)

The ortholog described above: oxidoreductase
KEGG ortholog K20586
Symbol: livW

Cross-references:
COG: COG1032

References:
Clausnitzer D et al. The oxidoreductases LivQ and NeoQ are responsible for the different 6'-modifications in the aminoglycosides lividomycin and neomycin. J Appl Microbiol 111:642-51 (2011) doi:10.1111/j.1365-2672.2011.05082.x
